# Choline transporter-like protein 2 (gene SLC44A2, UniProt Q8IWA5, HMDBP10795, locus 19p13.1); also called Solute carrier family 44 member 2

Organism: Homo sapiens
Type: transporter
Location: Membrane; Multi-pass membrane protein
General function: Involved in choline transmembrane transporter activity
Specific function: Isoform 1, but not isoform 3, exhibits some choline transporter activity.
Domains: DUF580 (PF04515)

## Pathways
Sarcosine Oncometabolite Pathway (SMP02313)

## Associated metabolites
Choline

## Gene Ontology
Biological process: positive regulation of I-kappaB kinase/NF-kappaB cascade; phosphatidylcholine biosynthetic process
Cellular component: integral to membrane; plasma membrane
Molecular function: signal transducer activity; choline transmembrane transporter activity

## References
PMID 19159218, PMID 19349973, PMID 14702039, PMID 15489334, PMID 17974005, PMID 16303743, PMID 10677542, PMID 14973250, PMID 17926100